MNXR205427: reaction in the MetaNetX namespace

Reaction: (S)-carnitine (MNXM1105736) [side 1] + (4E,7E,10E,13E,16E,19E)-docosahexaenoylcarnitine (MNXM8437) [side 2] = (S)-carnitine (MNXM1105736) [side 2] + (4E,7E,10E,13E,16E,19E)-docosahexaenoylcarnitine (MNXM8437) [side 1]
Mass and charge balanced. Transport between compartments.

The same reaction in each source database:
- VMH HMR_2727: L-Carnitine [mitochondrion] + clupanodonyl carnitine [cytosol] => L-Carnitine [cytosol] + clupanodonyl carnitine [mitochondrion]
- VMH HMR_2867: clupanodonyl carnitine [cytosol] + L-Carnitine [endoplasmic reticulum] => L-Carnitine [cytosol] + clupanodonyl carnitine [endoplasmic reticulum]
